Relations of Homo sapiens PDGFD in Comparative Toxicogenomics Database, through Pathway Commons
This database curates links between chemicals and genes. Its gene-to-gene pairs are inferred by rule, often only because both genes are linked to the same chemical, so the cited papers may not show a direct effect.

PDGFD has its expression controlled by INS [PMID 28628672]; TGFB1.
PDGFD is affected by 3-isobutyl-1-methyl-7H-xanthine [PMID 28628672]; 8-Br-cAMP [PMID 20147733, 22079614]; Arsenic [PMID 24675094]; CGP 52608 [PMID 28238834]; Copper [PMID 30911355]; N(alpha)-methyl-L-tryptophan [PMID 31054353]; aflatoxin B1 [PMID 27153756]; arsenite(3-) [PMID 23974009]; benzo[a]pyrene [PMID 27901495]; bisphenol A [PMID 28079927, 29275510, 31601247]; bisphenol F [PMID 28628672]; butanal [PMID 26079696]; chelator [PMID 30911355]; cisplatin [PMID 27392435]; cyclosporin A [PMID 20106945]; dexamethasone [PMID 28628672]; doxorubicin [PMID 29803840, 37062353]; fulvestrant [PMID 31601247]; indometacin [PMID 28628672]; methylmercury chloride [PMID 28001369]; nickel atom [PMID 25583101]; perfluorononanoic acid [PMID 32588087]; permethrin [PMID 37047231]; silicon dioxide [PMID 25895662]; sodium arsenite [PMID 22714537, 34032870].
PDGFD is affected by temozolomide [PMID 31758290]; trichostatin A [PMID 24935251]; urethane [PMID 28818685]; valproic acid [PMID 23179753, 24935251, 25979313, 27188386, 28001369].
PDGFD is in a complex with RORA.